One subsystem of Published model iRS1597, a genome-scale metabolic model of Arabidopsis thaliana: 5 reactions and 21 genes.
The model file names no subsystems; reactions are grouped by the subsystem or pathway that their identifiers have in BiGG, VMH, KEGG or MetaCyc, so a group may be only a fragment of its pathway.

reaction | equation | compartment | EC | gene rule | PMID
tamoxifen,NADPH:oxygen oxidoreductase (N-oxide-forming) | NADPH + Oxygen + Tamoxifen -> H2O + NADP+ + Tamoxifen N-oxide | cytoplasm | - | FMO | -
4-glutathionyl cyclophosphamide hydrolase | Glutathione + Aldophosphamide -> H2O + 4-Glutathionyl cyclophosphamide | cytoplasm | - | GSTF7 or GSTF5 or GSTF4 or AT1G65820 or GSTF3 or GSTU6 or GSTU4 or GSTU2 or GSTU1 or GSTF9 or GSTF8 or GSTF11 or GSTU27 | -
alcophosphamide:NAD+ oxidoreductase | NADH + H+ + Aldophosphamide -> NAD+ + Alcophosphamide | cytoplasm | - | (AT1G22430 and ADH1) or AT1G22440 or AT1G64710 or AT5G42250 or (HOT5 and AT1G32780) | -
2-phenyl-1,3-propanediol monocarbamate:NAD+ oxidoreductase | NAD+ + 2-Phenyl-1,3-propanediol monocarbamate -> NADH + H+ + 3-Carbamoyl-2-phenylpropionaldehyde | cytoplasm | - | (AT1G22430 and ADH1) or AT1G22440 or AT1G64710 or AT5G42250 or (HOT5 and AT1G32780) | -
4-hydroxy-5-phenyltetrahydro-1,3-oxazin-2-one:NAD+ oxidoreductase | NAD+ + 4-Hydroxy-5-phenyltetrahydro-1,3-oxazin-2-one -> NADH + H+ + 5-Phenyl-1,3-oxazinane-2,4-dione | cytoplasm | - | (AT1G22430 and ADH1) or AT1G22440 or AT1G64710 or AT5G42250 or (HOT5 and AT1G32780) | -

Subsystem: Drug metabolism - cytochrome P450